Participants:
- (11Z)-docosenoyl-CoA(4-): CHEBI:232625; formula C43H72N7O17P3S, charge -4; SMILES CCCCCCCCCC/C=C\CCCCCCCCCC(=O)SCCNC(=O)CCNC(=O)[C@H](O)C(C)(C)COP(=O)([O-])OP(=O)([O-])OC[C@H]1O[C@@H](n2cnc3c(N)ncnc32)[C@H](O)[C@@H]1OP(=O)([O-])[O-]
- oxidized [electron-transfer flavoprotein]: GENERIC:10685; reactive part FAD (CHEBI:57692)
- H(+) [hydron]: CHEBI:15378; formula H, charge 1; SMILES [H+]
- (2E,11Z)-docosadienoyl-CoA [(2E,11Z)-docosadi-2,11-enoyl-CoA(4−)]: CHEBI:232888; formula C43H70N7O17P3S, charge -4; SMILES CCCCCCCCCC/C=C\CCCCCCC/C=C/C(=O)SCCNC(=O)CCNC(=O)[C@H](O)C(C)(C)COP(=O)([O-])OP(=O)([O-])OC[C@H]1O[C@@H](n2cnc3c(N)ncnc32)[C@H](O)[C@@H]1OP(=O)([O-])[O-]
- reduced [electron-transfer flavoprotein]: GENERIC:10686; reactive part FADH2 (CHEBI:58307)
Reaction SMILES (left to right): CCCCCCCCCC/C=C\CCCCCCCCCC(=O)SCCNC(=O)CCNC(=O)[C@H](O)C(C)(C)COP(=O)([O-])OP(=O)([O-])OC[C@H]1O[C@@H](N2C=NC3=C2N=CN=C3N)[C@H](O)[C@@H]1OP(=O)([O-])[O-].CC1=CC2=C(C=C1C)N(C[C@H](O)[C@H](O)[C@H](O)COP(=O)([O-])OP(=O)([O-])OC[C@H]1O[C@@H](N3C=NC4=C3N=CN=C4N)[C@H](O)[C@@H]1O)C1=NC(=O)[N-]C(=O)C1=N2.[H+]>>CCCCCCCCCC/C=C\CCCCCCC/C=C/C(=O)SCCNC(=O)CCNC(=O)[C@H](O)C(C)(C)COP(=O)([O-])OP(=O)([O-])OC[C@H]1O[C@@H](N2C=NC3=C2N=CN=C3N)[C@H](O)[C@@H]1OP(=O)([O-])[O-].CC1=CC2=C(C=C1C)N(C[C@H](O)[C@H](O)[C@H](O)COP(=O)([O-])OP(=O)([O-])OC[C@H]1O[C@@H](N3C=NC4=C3N=CN=C4N)[C@H](O)[C@@H]1O)C1=C(N2)C(=O)NC(=O)N1
Status: preliminary, chemically balanced.

Enzymes curated in Swiss-Prot (10 proteins, 6 organisms):
- Bos taurus (Bovine): ACADVL, Very long-chain specific acyl-CoA dehydrogenase, mitochondrial (P48818; physiological direction left-to-right; by similarity)
- Homo sapiens (Human): ACADL, Long-chain specific acyl-CoA dehydrogenase, mitochondrial (P28330; physiological direction left-to-right; curator inference; PMID:17564966); ACADVL, Very long-chain acyl-CoA dehydrogenase, mitochondrial (P49748; physiological direction left-to-right; curator inference; PMID:17564966)
- Macaca fascicularis (Crab-eating macaque) (Cynomolgus monkey): ACADL, Long-chain specific acyl-CoA dehydrogenase, mitochondrial (Q60HI0; physiological direction left-to-right; by similarity); ACADVL, Very long-chain specific acyl-CoA dehydrogenase, mitochondrial (Q8HXY7; physiological direction left-to-right; by similarity)
- Mus musculus (Mouse): Acadvl, Very long-chain specific acyl-CoA dehydrogenase, mitochondrial (P50544; physiological direction left-to-right; by similarity); Acadl, Long-chain specific acyl-CoA dehydrogenase, mitochondrial (P51174; physiological direction left-to-right; by similarity)
- Rattus norvegicus (Rat): Acadl, Long-chain specific acyl-CoA dehydrogenase, mitochondrial (P15650; physiological direction left-to-right; by similarity); Acadvl, Very long-chain specific acyl-CoA dehydrogenase, mitochondrial (P45953; physiological direction left-to-right; by similarity)
- Sus scrofa (Pig): ACADL, Long-chain specific acyl-CoA dehydrogenase, mitochondrial (P79274; physiological direction left-to-right; by similarity)

Literature: PMID:7042878

These participants make up RHEA:83291: (11Z)-docosenoyl-CoA(4-) + oxidized [electron-transfer flavoprotein] + H(+) = (2E,11Z)-docosadienoyl-CoA + reduced [electron-transfer flavoprotein]
Gene Ontology function: GO:0017099 very-long-chain fatty acyl-CoA dehydrogenase activity
Comment: Inferred from experimental evidence in parent RHEA:19181.
Specific form of: a very-long-chain 2,3-saturated fatty acyl-CoA + oxidized [electron-transfer flavoprotein] + H(+) = a very-long-chain (2E)-enoyl-CoA + reduced [electron-transfer flavoprotein] (RHEA:19181)
